sphingolipid biosynthesis (yeast)

Source: MetaCyc pathway diagram

Processes:
1. palmitoyl-CoA + H+ + ser => CO2 + 3-dehydrosphinganine + coenzyme A
   catalysed by: serine palmitoyltransferase (serine palmitoyltransferase subunit LCB1, serine palmitoyltransferase subunit LCB2); serine palmitoyltransferase (needs or is activated by PLP) (inhibited by 3-chloro-L-alanine, L-cycloserine); serine palmitoyltransferase IIA (SPTLC3, serine palmitoyltransferase small subunit A, SPTLC1); serine palmitoyltransferase (YDR062W, YMR296C); serine palmitoyltransferase IA (SPTLC2, serine palmitoyltransferase small subunit A, SPTLC1)
2. 3-dehydrosphinganine + H+ + NADPH => D-erythro-sphinganine + NADP+
   catalysed by: YBR265W; 3-ketosphinganine reductase; 3-ketodihydrosphinganine reductase [endoplasmic reticulum membrane]; FVT-1 [extracellular region]
3. 2 H+ + 2 a ferrocytochrome b5 + D-erythro-sphinganine + O2 => 2 a ferricytochrome b5 + H2O + phytosphingosine
   catalysed by: YDR297W; AT1G69640; sphinganine 4-hydroxylase [endoplasmic reticulum membrane]; AT1G14290
4. phytosphingosine + a very long chain fatty acyl-CoA => coenzyme A + a phytoceramide + H+
   catalysed by: ceramide synthase (YKL008C, YHL003C, YMR298W) (inhibited by fumonisin B1 [endoplasmic reticulum lumen])
5. a phytoceramide + 2 a ferrocytochrome b5 + 2 H+ + O2 => 2 a ferricytochrome b5 + H2O + a (2'R)-2'-hydroxy-phytoceramide
   catalysed by: YMR272C [endoplasmic reticulum lumen]; sphingoliid fatty acid 2-hydroxylase
6. a 1-phosphatidyl-1D-myo-inositol + a (2'R)-2'-hydroxy-phytoceramide => an inositol-phospho-α hydroxyphytoceramide + a 1,2-diacyl-sn-glycerol
   catalysed by: inositol phosphorylceramide synthase (YDR367W, YKL004W) (inhibited by aureobasidin A [Golgi membrane])
7. GDP-α-D-mannose + an inositol-phospho-α hydroxyphytoceramide => a mannosyl-inositol-phospho-α hydroxyphytoceramide + GDP + H+
   catalysed by: inositol phosphorylceramide mannosyltransferase (YPL057C, YBR036C); inositol phosphorylceramide mannosyltransferase (YPL057C, YBR161W)
8. a mannosyl-inositol-phospho-α hydroxyphytoceramide + a 1-phosphatidyl-1D-myo-inositol => a mannosyl-diphosphoinositol-α hydroxyphytoceramide + a 1,2-diacyl-sn-glycerol
   catalysed by: YDR072C

Identifier: SPHINGOLIPID-SYN-PWY
